MNXR165142: reaction in the MetaNetX namespace

Reaction: pyridoxal 5'-phosphate (MNXM161) + a reduced two electron carrier (MNXM36) = pyridoxine 5'-phosphate (MNXM454) + Acceptor (MNXM8975)
Not balanced or not checked.

The same reaction in each source database:
- MetaCyc RXN-20906: pyridoxal 5'-phosphate + a reduced two electron carrier => pyridoxine 5'-phosphate + an oxidized electron carrier
